MetaCyc pathway: superpathway of sulfate assimilation and cysteine biosynthesis

10 reactions in ModelSEED biochemistry, ordered through shared intermediates.

1. rxn00420 | O-phospho-L-serine phosphohydrolase | H2O + phosphoserine => Phosphate + L-Serine | EC 3.1.3.3; dG'0 -2.5 +/- 0.5 kcal/mol (openTECR)
2. rxn00423 | acetyl-CoA:L-serine O-acetyltransferase | Acetyl-CoA + L-Serine <=> CoA + O-Acetyl-L-serine | EC 2.3.1.30; dG'0 -1.6 +/- 0.0 kcal/mol (openTECR)
3. rxn00649 | O3-acetyl-L-serine:hydrogen-sulfide 2-amino-2-carboxyethyltransferase | H2S + O-Acetyl-L-serine => Acetate + L-Cysteine | EC 2.5.1.47, 2.5.1.65
4. rxn00623 | hydrogen-sulfide:NADP+ oxidoreductase | 3 NADPH + 3 H+ + Sulfite => 3 H2O + 3 NADP + H2S | EC 1.8.1.2, 1.8.2.2
5. rxn01101 | 3-Phospho-D-glycerate:NAD+ 2-oxidoreductase | NAD + 3-Phosphoglycerate <=> NADH + H+ + 3-Phosphonooxypyruvate | EC 1.1.1.95; dG'0 7.7 +/- 1.3 kcal/mol (openTECR)
6. rxn02914 | 3-Phosphoserine:2-oxoglutarate aminotransferase | 2-Oxoglutarate + phosphoserine <=> L-Glutamate + 3-Phosphonooxypyruvate | EC 2.6.1.52; dG'0 2.8 +/- 0.5 kcal/mol (openTECR)
7. rxn17275 | PAPS reductase, thioredoxin-dependent | Adenosine 3-5-bisphosphate + H+ + Sulfite + Ox-Thioredoxin <=> 3-phosphoadenylylsulfate + Red-Thioredoxin | EC 1.8.4.8
8. rxn00361 | ATP:adenylylsulfate 3'-phosphotransferase | ATP + APS <=> ADP + 3-phosphoadenylylsulfate + H+ | EC 2.7.1.25; dG'0 -0.3 +/- 2.1 kcal/mol (dGPredictor)
9. rxn46550 | unnamed reaction | ADP + H+ => ATP + APS | EC 2.7.1.25; dG'0 -462.9 +/- 1.9 kcal/mol (dGPredictor)
10. rxn00379 | ATP:sulfate adenylyltransferase | PPi + APS => ATP + Sulfate + H+ | EC 2.7.7.4; dG'0 -11.3 +/- 0.5 kcal/mol (openTECR)

Classes: Sulfur Compound Metabolism; Proteinogenic Amino Acid Biosynthesis; Inorganic Nutrient Metabolism; Amino Acid Biosynthesis; Degradation/Utilization/Assimilation

Contains: assimilatory sulfate reduction I; L-cysteine biosynthesis I; L-serine biosynthesis I; sulfate activation for sulfonation